# PTS system, lactose-specific II component
KEGG module M00281
Type: Structural complex
This entry has been withdrawn from the current release.

[Required orthologs, block by block]
Step 1: complex of lactose PTS system EIIA component (lacF, K02786) + K02787 (K02787) + lactose PTS system EIICB component (lacE, K02788)

[Logical definition]
K02786+K02787+K02788
